MNXR167650: reaction in the MetaNetX namespace

Reaction: (21Z,24Z,27Z,30Z,33Z)-hexatriacontapentaenoyl-CoA + NADP(+) = (2E,21Z,24Z,27Z,30Z,33Z)-hexatriacontahexaenoyl-CoA + H(+) + NADPH
Mass and charge balanced.
Compounds:
- (21Z,24Z,27Z,30Z,33Z)-hexatriacontapentaenoyl-CoA (MNXM145952; chebi:74262), C57H92N7O17P3S, charge -4, SMILES CC/C=C\C/C=C\C/C=C\C/C=C\C/C=C\CCCCCCCCCCCCCCCCCCCC(=O)SCCNC(=O)CCNC(=O)[C@H](O)C(C)(C)COP(=O)([O-])OP(=O)([O-])OC[C@H]1O[C@@H](N2C=NC3=C2N=CN=C3N)[C@H](O)[C@@H]1OP(=O)([O-])[O-]
- NADP(+) (MNXM5; chebi:58349), C21H25N7O17P3, charge -3, SMILES NC(=O)C1=CC=C[N+]([C@@H]2O[C@H](COP(=O)([O-])OP(=O)([O-])OC[C@H]3O[C@@H](N4C=NC5=C4N=CN=C5N)[C@H](OP(=O)([O-])[O-])[C@@H]3O)[C@@H](O)[C@H]2O)=C1
- (2E,21Z,24Z,27Z,30Z,33Z)-hexatriacontahexaenoyl-CoA (MNXM145983; chebi:76479), C57H90N7O17P3S, charge -4, SMILES CC/C=C\C/C=C\C/C=C\C/C=C\C/C=C\CCCCCCCCCCCCCCCCC/C=C/C(=O)SCCNC(=O)CCNC(=O)[C@H](O)C(C)(C)COP(=O)([O-])OP(=O)([O-])OC[C@H]1O[C@@H](N2C=NC3=C2N=CN=C3N)[C@H](O)[C@@H]1OP(=O)([O-])[O-]
- H(+) (MNXM1; mnx:PROTON), H, charge 1, SMILES [H+]
- NADPH (MNXM738702; chebi:57783), C21H26N7O17P3, charge -4, SMILES NC(=O)C1=CN([C@@H]2O[C@H](COP(=O)([O-])OP(=O)([O-])OC[C@H]3O[C@@H](N4C=NC5=C4N=CN=C5N)[C@H](OP(=O)([O-])[O-])[C@@H]3O)[C@@H](O)[C@H]2O)C=CC1

The same reaction in each source database:
- Rhea 39551: (2E,21Z,24Z,27Z,30Z,33Z)-hexatriacontahexaenoyl-CoA + NADPH + H(+) = (21Z,24Z,27Z,30Z,33Z)-hexatriacontapentaenoyl-CoA + NADP(+)
